Caption: Enzymes: 1, squalene monooxygenase, and squalene cyclase; 2, lanosterol 14-α-demethylase; 3, 3β-hydroxysterol Δ14-reductase; 4, C4 demethylation complex (C4-sterol methyloxidase, C4-sterol decarboxylase [NSDHL], and 3-ketoreductase); 5, 3β-hydroxysterol Δs,Δ7-isomerase; 6, lathosterol 5-desaturase; 7, 3β-hydroxysterol Δ7-reductase; 8, 3β-hydroxysterol Δ24-reductase. See [,] for additional detail.
Paper: Novel activities of CYP11A1 and their potential physiological significance. Andrzej T. Slominski, et al. J Steroid Biochem Mol Biol. ;151:25-37. PMC4757911, F1
Pathway figure: Novel activities of CYP11A1 and their potential physiological significance
